MNXR121104: reaction in the MetaNetX namespace

Reaction: a [PqsC protein]-L-cysteine + octanoyl-CoA = S-octanoyl-L-cysteine residue + CoA
Mass and charge balanced.
Compounds:
- a [PqsC protein]-L-cysteine (MNXM1089809; metacycM:PqsC-L-cysteine), C3H5NOS*2, charge 0, SMILES [*]N[C@@H](CS)C([*])=O
- octanoyl-CoA (MNXM1093479; chebi:57386), C29H46N7O17P3S, charge -4, SMILES CCCCCCCC(=O)SCCNC(=O)CCNC(=O)[C@H](O)C(C)(C)COP(=O)([O-])OP(=O)([O-])OC[C@H]1O[C@@H](N2C=NC3=C2N=CN=C3N)[C@H](O)[C@@H]1OP(=O)([O-])[O-]
- S-octanoyl-L-cysteine residue (MNXM163744; chebi:133029), C11H19NO2S*2, charge 0, SMILES [*]N[C@@H](CSC(=O)CCCCCCC)C([*])=O
- CoA (MNXM727276; chebi:57287), C21H32N7O16P3S, charge -4, SMILES CC(C)(COP(=O)([O-])OP(=O)([O-])OC[C@H]1O[C@@H](N2C=NC3=C2N=CN=C3N)[C@H](O)[C@@H]1OP(=O)([O-])[O-])[C@@H](O)C(=O)NCCC(=O)NCCS

The same reaction in each source database:
- MetaCyc RXN-17708: octanoyl-CoA + a [PqsC protein]-L-cysteine => a [PqsC protein]-S-octanoyl-L-cysteine + coenzyme A
